PRKCA (protein kinase C alpha)
Sus scrofa, PhosphoSitePlus kinase-substrate dataset

Notation: residue and position, then seven residues on each side, with modifiable residues in lower case

Substrates (6):
- ATP4A (ATPase H+/K+ transporting subunit alpha): S27 GDMAAKMsKKKAGRG in H-K_ATPase_N (in vitro, human kinase)
- CNN1 (calponin 1): S175 MGTNKFAsQQGMTAY in Calponin (in vivo, human kinase)
- GUCY2C (guanylate cyclase 2C): S1052 RKPTRVAsYKKGTLE (in vivo, human kinase)
- NEFL (neurofilament light chain): S28 TPRVHISsVRSGYsT in Filament_head (in vitro, human kinase); S13 SEPYYSTsYKRRYVE in Filament_head (in vitro, human kinase); S34 SsVRSGYsTARSAYS in Filament_head (in vitro, human kinase); S52 APVSSSLsVRRSYSS in Filament_head (in vitro, human kinase)
- PPP1R14A (protein phosphatase 1 regulatory inhibitor subunit 14A): T38 QKRHARVtVKYDRRE in PP1_inhibitor (in vitro, human kinase)
- RSC1A1 (regulator of solute carriers 1): S370 LHELLVIsSKPALEN (in vivo, human kinase)
